2-(N-ethylperfluorooctanesulfonamido)ethyl alcohol
Rattus norvegicus, Comparative Toxicogenomics Database, MeSH C435127

2-(N-ethylperfluorooctanesulfonamido)ethyl alcohol results in increased activity of protein:
- Cat, Sod1, Sod2 (PMID 19544052)
